Genome-Wide Transcriptome Analyses of Silicon Metabolism in Phaeodactylum tricornutum Reveal the Multilevel Regulation of Silicic Acid Transporters
Genome-Wide Transcriptome Analyses of Silicon Metabolism in Phaeodactylum tricornutum Reveal the Multilevel Regulation of Silicic Acid Transporters. Guillaume Sapriel, et al. PLoS One. 2009;4(10):e7458. PMC2758714, F8

Silica-regulated genes revealed by microarray assay were represented together with the enzymatic reactions they catalyze and within associated metabolic pathways. Protein ID, annotation and induction fold are indicated within colored boxes. Differentially regulated genes were highlighted in green or in red for genes upregulated in the presence or absence of silicic acid, respectively. N-X represent a glutamine amidotransferase (class II) substrate where N is a transferred ammonia from carbon-nitrogen group. This reaction may be involved in biosynthesis of purine, glucosamine 6-phosphate or asparagine. Genes involved in carbon metabolism are present, especially within glycolysis (p41423 and p54920). Another group of genes involved in nitrogen metabolism (KEGG ref 00910) are also represented such as enzymes involved in glutamate pathway (p47298, p51920, p22357; KEGG ref 00251) and metabolism of amino groups (p55010, p25521; KEGG ref 00220). Interestingly glutamate and aspartate are precursors of ornithine and methionine, that are involved in polyamine biosynthesis, where AdoHcyase (p25521) and Choline dehydrogenase (p43604) are involved.
